obeticholic acid
Rattus norvegicus, Comparative Toxicogenomics Database, MeSH C464660

Obeticholic acid results in increased expression of mRNA:
- Abcb11, Abcb4, Abcc2, Nr0b2 (PMID 15644430)
- Slc51b, Slco1a1, Slco1b2 (PMID 27255380)
- Ppara, Pparg (PMID 15980055)
- Nr1h4 (PMID 15860571)

Obeticholic acid results in decreased expression of mRNA:
- Alb, Cyp1a2, Cyp3a2, Cyp3a23-3a1, Hnf4a (PMID 35267068)
- Cyp7a1, Cyp8b1, Slc10a1 (PMID 15644430)
- Col1a1 (PMID 15980055)

Obeticholic acid results in increased expression of protein:
- Cpt1a (PMID 32738331)
- Nr0b2 (PMID 15860571)
- Pparg (PMID 15980055)

Obeticholic acid results in decreased expression of protein:
- Col1a1 (PMID 15860571)

Obeticholic acid results in increased activity of protein:
- Mmp2 (PMID 15860571)

Interactions in context:
- obeticholic acid inhibits the reaction [Isoniazid results in decreased expression of ABCB11 mRNA] (PMID 32673658)
- obeticholic acid inhibits the reaction [Pyrazinamide results in decreased expression of ABCB11 mRNA] (PMID 27255380)
- obeticholic acid inhibits the reaction [Pyrazinamide results in decreased expression of ABCB4 mRNA] (PMID 27255380)
- obeticholic acid inhibits the reaction [Pyrazinamide results in decreased expression of ABCC2 mRNA] (PMID 27255380)
- obeticholic acid inhibits the reaction [Isoniazid results in decreased expression of ABCC3 mRNA] (PMID 32673658)
- obeticholic acid promotes the reaction [Cycloheximide results in increased activity of CASP3 protein] (PMID 15860571)
- obeticholic acid inhibits the reaction [TGFB1 protein results in increased expression of COL1A1 mRNA] (PMID 15980055)
- obeticholic acid inhibits the reaction [Isoniazid results in increased expression of CYP7A1 mRNA] (PMID 32673658)
- NR0B2 protein affects the reaction [obeticholic acid inhibits the reaction [JUND protein binds to TIMP1 promoter]] (PMID 15860571)
- NR0B2 protein affects the reaction [obeticholic acid results in decreased expression of and results in decreased secretion of TIMP1 protein] (PMID 15860571)
- obeticholic acid inhibits the reaction [Isoniazid results in decreased expression of NR0B2 mRNA] (PMID 32673658)
- obeticholic acid inhibits the reaction [Pyrazinamide results in decreased expression of NR0B2 mRNA] (PMID 27255380)
- obeticholic acid binds to and results in increased activity of NR1H4 protein (PMID 22918042, 27255380)
- obeticholic acid inhibits the reaction [Isoniazid results in decreased expression of NR1H4 mRNA] (PMID 32673658)
- obeticholic acid inhibits the reaction [Pyrazinamide results in decreased expression of NR1H4 mRNA] (PMID 27255380)
- obeticholic acid promotes the reaction [Isoniazid results in decreased expression of SLC10A1 mRNA] (PMID 32673658)
- obeticholic acid inhibits the reaction [Pyrazinamide results in decreased expression of SLC51B mRNA] (PMID 27255380)
- obeticholic acid inhibits the reaction [Pyrazinamide results in decreased expression of SLCO1A1 mRNA] (PMID 27255380)
- obeticholic acid inhibits the reaction [Pyrazinamide results in decreased expression of SLCO1B2 mRNA] (PMID 27255380)
- obeticholic acid inhibits the reaction [Carbon Tetrachloride results in increased expression of TIMP1 mRNA] (PMID 15860571)
- obeticholic acid results in decreased expression of and results in decreased secretion of TIMP1 protein (PMID 15860571)
- obeticholic acid inhibits the reaction [Carbon Tetrachloride results in increased expression of TIMP2 mRNA] (PMID 15860571)

Effects on cell and tissue processes:
- 3-(2-(2-tert-butylphenylaminooxalyl)aminopropionylamino)-4-oxo-5-(2,3,5,6-tetrafluorophenoxy)pentanoic acid inhibits the reaction [obeticholic acid results in increased apoptotic process], in Hepatocytes, Cells, Cultured (PMID 35267068)
- obeticholic acid results in increased apoptotic process, in Hepatocytes, Cells, Cultured (PMID 35267068)
- obeticholic acid affects ATP metabolic process, in Hepatocytes, Cells, Cultured (PMID 35267068)
- [obeticholic acid affects ATP metabolic process] which results in decreased abundance of Adenosine Triphosphate, in Hepatocytes, Cells, Cultured (PMID 35267068)
- obeticholic acid inhibits the reaction [Isoniazid results in increased bile acid metabolic process], in Liver (PMID 32673658)
- obeticholic acid inhibits the reaction [Isoniazid results in increased bile acid metabolic process], in Serum (PMID 32673658)
- obeticholic acid inhibits the reaction [[Isoniazid results in increased bile acid metabolic process] which results in increased abundance of Chenodeoxycholic Acid], in Serum (PMID 32673658)
- obeticholic acid inhibits the reaction [[Isoniazid results in increased bile acid metabolic process] which results in increased abundance of Cholic Acid], in Serum (PMID 32673658)
- obeticholic acid inhibits the reaction [[Isoniazid results in increased bile acid metabolic process] which results in increased abundance of Glycocholic Acid], in Liver (PMID 32673658)
- obeticholic acid inhibits the reaction [[Isoniazid results in increased bile acid metabolic process] which results in increased abundance of Glycodeoxycholic Acid], in Liver (PMID 32673658)
- obeticholic acid results in decreased cellular metabolic process, in Hepatocytes, Cells, Cultured (PMID 35267068)
- pyridoxal isonicotinoyl hydrazone inhibits the reaction [obeticholic acid results in decreased cellular metabolic process], in Hepatocytes, Cells, Cultured (PMID 35267068)
- obeticholic acid results in increased mitochondrial depolarization, in Hepatocytes, Cells, Cultured, Mitochondria (PMID 35267068)
- obeticholic acid results in increased positive regulation of cell population proliferation, in Liver, Hepatocytes, Cells, Cultured (PMID 32738331)
- obeticholic acid inhibits the reaction [Oleic Acid results in increased positive regulation of sequestering of triglyceride], in Liver, Hepatocytes, Cells, Cultured (PMID 32738331)
- obeticholic acid affects reactive oxygen species metabolic process, in Hepatocytes, Cells, Cultured (PMID 35267068)
- [obeticholic acid affects reactive oxygen species metabolic process] which results in increased abundance of Reactive Oxygen Species, in Hepatocytes, Cells, Cultured (PMID 35267068)
